A compound

## Properties
- Formula: C9H13N3O3
- Exact mass: 211.0957
- Mol weight: 211.22

## Pathways
- Bile secretion (map04976)

The compound described above: Zalcitabine
KEGG compound C07207
Also called: 2',3'-Dideoxycytidine

## Comment
- Same as: D00412

## Cross-references
- CAS: 7481-89-2
- PubChem: 9416
- ChEBI: 10101
- NIKKAJI: J277.119E
